# Alpha-1a adrenergic receptor signaling complex
Organism: Rattus norvegicus
Source: CORUM 5.0

Subunits:
1. Adcy5
2. Adra1a
3. Cav3
4. Gnas
5. Prkaca
6. Prkar1a